MNXR160248: Phosphatidate phosphatase (20:5(5Z,8Z,11Z,14Z,17Z)/18:0)

Reaction: 1,2-Diacyl-sn-glycerol(20:5(5Z,8Z,11Z,14Z,17Z)/18:0) + phosphate = 1-5,8,11,14,17-eicosapentaenoyl-2-octadecanoyl-sn-glycerol-3-phosphate + H2O
Not balanced or not checked.
Compounds:
- 1,2-Diacyl-sn-glycerol(20:5(5Z,8Z,11Z,14Z,17Z)/18:0) (MNXM1091568; biggM:12dgr205n3180)
- phosphate (MNXM9; chebi:43474), HO4P, charge -2, SMILES [H]OP(=O)([O-])[O-]
- 1-5,8,11,14,17-eicosapentaenoyl-2-octadecanoyl-sn-glycerol-3-phosphate (MNXM1093575; biggM:pa205n3180)
- H2O (WATER; mnx:WATER), H2O, charge 0, SMILES [H]O[H]

The same reaction in each source database:
- BiGG PAPA_EPA_STC_c (Phosphatidate phosphatase (20:5(5Z,8Z,11Z,14Z,17Z)/18:0)): Phosphate + 1,2-Diacyl-sn-glycerol(20:5(5Z,8Z,11Z,14Z,17Z)/18:0) = H2O H2O + 1-5,8,11,14,17-eicosapentaenoyl-2-octadecanoyl-sn-glycerol-3-phosphate
